cAMP receptor-like G-protein coupled receptor
KEGG ortholog K22987
Symbol: GCR1, CRLA

[Functional classification]
* KEGG Orthology (KO) > Brite Hierarchies > Protein families: signaling and cellular processes > G protein-coupled receptors
* G protein-coupled receptors > Others > Others > cAMP signaling

[Genes in model organisms]
* Arabidopsis thaliana (thale cress): GCR1
* Danio rerio (zebrafish): si:dkey-100n23.5
* Oryza sativa japonica (Japanese rice): 4340409

[Cross-references]
* TC: 9.A.14.5

[References]
* Josefsson LG and Rask L. Cloning of a putative G-protein-coupled receptor from Arabidopsis thaliana. Eur J Biochem 249:415-20 (1997) PMID:9370348
* Raisley B et al. A cAMP receptor-like G protein-coupled receptor with roles in growth regulation and development. Dev Biol 265:433-45 (2004) doi:10.1016/j.ydbio.2003.09.035
